Relations of Homo sapiens ADAMTSL5 in Comparative Toxicogenomics Database, through Pathway Commons
Pathway Commons computed the links between genes from records about chemicals. Many just mean that two genes share a chemical or a treatment in the cited papers.

ADAMTSL5 has its expression controlled by ESR2.
ADAMTSL5 is affected by 17beta-estradiol [PMID 20404318, 31614463]; 2,2',4,4',5,5'-hexachlorobiphenyl [PMID 23146750]; 2,2',4,4'-Tetrabromodiphenyl ether [PMID 23146750]; 3,3',4,4',5-pentachlorobiphenyl [PMID 23146750]; Arsenic [PMID 25304211]; CGP 52608 [PMID 28238834]; benzo[a]pyrene [PMID 27901495]; bisphenol A [PMID 23146750, 34947998]; doxorubicin [PMID 29803840]; perfluorooctanoic acid [PMID 23146750]; sunitinib [PMID 31533062]; testosterone [PMID 33359661].
ADAMTSL5 is in a complex with RORA.